Pathway figure: Schematic diagram of the molecular mechanisms of melatonin enhancing the sensitivity of DLBCL cells to epirubicin
Paper: Melatonin increases the chemosensitivity of diffuse large B-cell lymphoma cells to epirubicin by inhibiting P-glycoprotein expression via the NF-κB pathway. Kaili Liu, et al. Transl Oncol. 2021 Jan;14(1):100876. PMC7527585, F7
Possible Homo sapiens genes, matched automatically to the figure's text: BAX, BCL2, NFKBIA, NFKB1, NFKB2, REL, RELA, RELB

Caption: The schematic diagram of the molecular mechanisms of melatonin enhancing the sensitivity of DLBCL cells to epirubicin. The co-treatment of epirubicin and melatonin increased proliferation suppression and apoptosis induction might be achieved through activating the cytochrome c/caspase-dependent apoptotic signaling and inhibiting the NF-κB signaling. The red symbol (┤) indicates negative regulation. Black colored arrow (→) indicates direct or indirect positive regulation.
